2-Hydroxy-2-(hydroxymethyl)-2H-pyran-3(6H)-one (cpd21064) in ModelSEED biochemistry

formula C6H8O4, charge 0, mass 144.0; SMILES O=C1C=CCOC1(O)CO; InChIKey FUJVJJBVXLPRQJ-UHFFFAOYSA-N

Synonyms: Microthecin; microthecin

KEGG C19821; MetaCyc CPD-9435; ChEBI 51835

Formed in:
- 1,5-Anhydro-4-deoxy-D-glycero-hex-3-en-2-ulose <=> 2-Hydroxy-2-(hydroxymethyl)-2H-pyran-3(6H)-one (rxn16541, EC 4.2.1.110, 4.2.1.111)
- 1,5-Anhydro-D-fructose => H2O + 2-Hydroxy-2-(hydroxymethyl)-2H-pyran-3(6H)-one (rxn16542, EC 4.2.1.110)